Curated chemical-gene interactions, Comparative Toxicogenomics Database (part 1 of 10)
Organism: Mus musculus

The compound results in increased expression of mRNA:
- Aak1, Abcb1b, Akap12, Aldh1a1, Ankrd1, Anln, Anxa1, Anxa7, Apoe, Appl1, Asah2, Atm, Atn1, Atp7a, Aurka, Axl, Bcar1, Bid, Birc5, Blm, Bptf, Braf, Brca1, Bub1, Bub1b, Cacna1a, Cast, Ccar1, CCL13, Ccl9, Ccn1, Ccn2, Ccn4, Ccna2, Ccnb1, Ccnd1, Ccnd3, Ccng1, Cd2ap, Cd44, Cd9, Cdc20, Cdc25b, Cdc25c, Cdc37, Cdc42ep3, Cdca2, Cdkn1a, Ckap2, Clu, Cnn2, Cnp, Cop1, Creb3l1, Crk, CROP, Cryab, Csf1, Ctsb, Ctsd, Cttn, Cul5, Cyb5r3, Cyba, Dab2, Daxx, Ddit4, Ddr1, Dhcr24, Dnm1l, Dusp14, Dusp22, Eda2r, Egr1, Ehd4, Eif2ak2, Emilin2, Emp1, Emp3, Ephx1, Ewsr1, Ezr, Fbn1, Fdft1, Fgf7, Fgfr1, Fhl2, Fkbp1b, Flt3l, Fosl1, Foxm1, Fstl1, Fxr1, G2e3, G6pdx, Gdf15, Gfra1, Ghr, Glipr1, Glrx, Grn, Gsn, Gstm1, Hells, Hk1, Hmga1, Hmga2, Hmmr, Hsh2d, Hsp90aa1, Hspb1, Ier3, Ifi204, Ifi202b, Ifih1, Ikbip, Il15, Il18, Inhba, Inpp1, Irs1, Itm2b, Itpr3, Kat2b, Kif1b, Kitl, Klf10, Klf4, Lamp2, Ldlr, Lgals3bp, Lgals8, Lrig1, Map3k4, Mapkap1, Mdm2, Met, Mgst1, Mpg, Mx1, Ncapg2, Nek2, Nfat5, Nfkbia, Nfkbiz, Nod1, Nqo2, Nr3c1, Nt5c3, Oas1b (PMID 21151649)
- Oas3, P2rx4, P2rx7, Pak3, Parva, Phlda1, Pik3ca, Pitpna, Pkn2, Plac8, Plat, Pld1, Pld2, Plekhf1, Plk1, Plk3, Plscr1, Plscr3, Pml, Pnkp, Pnp, Polk, Prmt2, Prr13, Psip1, Ptgr1, Ptgs2, Ptpra, Ptpre, Pttg1, Pxn, Qars1, Rad18, Rad54l, Rb1, Rbp1, Reck, Rfc1, Rgs3, Rigi, Ripk1, Rps6kb1, Rras, Rrm2b, S100a1, S100a10, S1pr1, Scarb1, Sgk1, Sh3bp5, Sh3glb1, Sh3kbp1, Shisa5, Shprh, Sirt7, Slc25a24, Slc7a11, Slk, Sod3, Sorbs2, Srgn, Stat5a, Stat6, Sting1, Stx8, Tacc3, Tax1bp1, Tgfb2, Tgfbr2, Thbs1, Timp1, Timp2, Tlr3, Tmsb4x, Tnfaip3, Tnfaip8, Tnfrsf12a, Tnfrsf19, Tnks2, Top1, Top2a, Topbp1, Trp53inp1, Tpm1, Tpp1, Traf7, Tslp, Tspo, Ttk, Txndc17, Txnip, Uba7, Ube2c, Vcl, Wrn, Xdh, Yy1, Zfp36, Zmat3, Zfp148, Zyx (PMID 21151649)
- Arg2, Cd24a, Cdc42bpg, Cgref1, Cpt1c, Dcaf4, Ddias, Ddit4l, Dennd2c, Depdc7, Dnajb5, Dnajc9, Ercc5, Gria3, Hmgb3, Hpcal1, Hras, Igdcc4, Klhl26, Ltb4r1, Mapkapk3, Mcam, Obsl1, Pdrg1, Plk2, Pmaip1, Spc25, St14, Synm, Tlcd2, Tmbim4, Tmem19, Trp53inp1, Tuba1a, Vkorc1, Zfp365, Zfp750 (PMID 25270620)
- Agt, Bcl2a1a, Birc3, Card10, Card11, Casp1, Casp8, Cd27, Cd40, Csf2, Csf3, F2r, Fadd, Il10, Il1a, Il1r1, Irf1, Lta, Ltbr, Map3k1, Myd88, Nfkb2, Rel, Rela, Relb, Ripk2, Stat1, Tbk1, Tlr2, Tlr6, Tnfrsf10b, Tnfrsf1a, Tnfsf14, Traf3, Zap70 (PMID 26546572)
- Mir127, Mir130a, Mir130b, Mir143, Mir183, Mir190b, Mir19a, Mir212, Mir214, Mir221, Mir23b, Mir27a, Mir31, Mir326, Mir34a, Mir351, Mir375, Mir465, Mir467e, Mir503, Mir532, Mir547, Mir674, Mir706, Mir708, Mir743, Mir744, Mir99b, Mirlet7e, Mirlet7i (PMID 28119452)
- Abhd4, Ak1, Crip2, Dffb, Dgka, Jun, Nmb, Nr4a1, Phlda3, Plekhb2, Plin2, Ppm1d, Rtkn, Sdc4, Serpine2, Slc39a4, Sytl1, Tap1, Tob1, Tusc2 (PMID 24280081)
- Alox12, Alox12e, Alox5ap, Cox5b, Cox6a1, Cox7a1, Cox8a, Lypla1, Maoa, P4hb, Pla2g15, Pla2g4a, Plaa, Por, Smox, Tdo2, Th (PMID 15464296)
- Ccl1, Ccl5, Ccr1, Ccr5, Cxcl10, Cxcl2, Ifng, Il6, Vcam1 (PMID 15814532)
- Bax, Bcl2, Bcl2l1, Cntf, Il11, Lif, Osm, Socs3 (PMID 19833167)
- Ccl2, Hmox1, Icam1, Il1b, Tgfb1, Tnf (PMID 15701814)
- Abcc2, Abcc4, Gclc, Nqo1 (PMID 20605904)
- Bcl2l2, Mt1, Mt2, Nfe2l2 (PMID 23384965)
- Becn1, Bnip3, Fbxo32, Gabarapl1 (PMID 21074548)
- Bmi1, Cdkn2a, Ctnnb1, Gsk3b (PMID 39608515)
- Agrp, Itgam, Pomc (PMID 37769865)
- Ccs, Gpx2, Nxn (PMID 24865317)
- Foxo3, Mstn, Trim63 (PMID 24823295)
- Rps27a, Ubb, Ubc (PMID 32738330)
- Acsl4, Sp1 (PMID 38056807)
- Apaf1, Mapk8 (PMID 20883750)
- Bscl2, Srxn1 (PMID 22003191)
- Btg2, Perp (PMID 21382384)
- Calb1, Trpv5 (PMID 35403300)
- Casp3, Cd68 (PMID 20702592)
- Ddit3, Hspa5 (PMID 32567747)
- Elf3, Slc31a1 (PMID 38462020)
- Fos, Trp53 (PMID 19428948)
- Gss, Sod2 (PMID 32428544)
- LCN1, Mir486 (PMID 35279909)
- Nox4, Shc1 (PMID 26768586)
- S100a8, S100a9 (PMID 36100043)
- Blvrb (PMID 34626751)
- Gsta4 (PMID 19482077)
- Havcr1 (PMID 21616140)
- Lcn2 (PMID 24001450)
- Pidd1 (PMID 15983031)
- Pla2g5 (PMID 15471895)
- Stk17b (PMID 21489989)
- Tlr4 (PMID 21148032)
- Tnfrsf1b (PMID 24975837)

The compound results in decreased expression of mRNA:
- Acvr1, Adm, Anp32a, Apex1, Atg12, Babam2, Banf1, Bgn, Bhlhe40, Brd2, Btg1, C1qbp, Cacna1c, Cdk4, Cdkn1b, Cebpb, Csnk2a1, Ctcfl, Cxcl12, Dlx2, Eef1d, Fbl, Fen1, Fubp1, Gadd45a, Gas1, Gja1, Gsk3b, Hmgn1, Hnrnpa1, Hspa5, Igfbp4, Igfbp5, Itgb5, Jmjd6, Jun, Klf6, Lpar1, Mcm2, Mecom, Mgp, Ndrg1, Ntrk3, Odc1, Pa2g4, Park7, Pcna, Pdgfra, Pdgfrb, Pmepa1, Ppid, Ppp1r15a, Ptma, Ptprg, Ptrh2, Qki, Rbbp4, Rfk, Rtn4, Sdc1, Sfrp2, Smn1, Smndc1, Snrpe, Sox4, Sp1, Stat1, Stmn1, Tgfbr3, Thbs2, Tnc, Trib2, Trib3, Ung, Wwox, Xbp1, Xrcc4, Xrcc6, Zfp36l2, Zfp622 (PMID 21151649)
- Arhgap19, Atf4, Atrnl1, Aurka, Bmal1, Bnc2, Cadps2, Ccnb1, Cdca8, Cdh4, Cenpa, Chac1, Cks2, Dbf4, Dip2c, Dym, Erc2, Fhit, Fmnl2, G2e3, H1f0, Hamp, Immp2l, Jarid2, Kif23, Knstrn, Macrod1, Mis18bp1, Nfil3, Nr0b1, Nrf1, Nupr1, Nusap1, Pard3, Pard3b, Plk1, Prc1, Prr11, Slc24a3, Slc39a11, Smyd3, Tmtc2, Tpx2, Zdhhc14 (PMID 25270620)
- Als2, Apoe, Aqr, Atr, Cyba, Ercc2, Ercc6, Fancc, Gab1, Gpx3, Gsr, Gstk1, Idh1, Ift172, Kif9, Nox4, Noxo1, Nudt15, Ppp1r15b, Prdx6, Prdx6b, Ptgs1, Scd1, Sod3, Srxn1, Txnrd1 (PMID 24865317)
- Aldh18a1, Aldoc, Bckdhb, Cdkal1, Chchd3, Chchd6, Clybl, Dhcr7, Kdm4c, Msmo1, Mvd, Pdk1, Pecr, Polr3g, Ptprk, Qdpr, Rsrc1, Sil1, Tars1, Ube2e2 (PMID 24280081)
- Mir135b, Mir142, Mir186, Mir192, Mir200b, Mir203, Mir20b, Mir301, Mir32, Mir322, Mir339, Mir342, Mir455 (PMID 28119452)
- Acadm, Acat1, Acsm2, Acsm3, Bdh2, Echs1, Ppara, Ppargc1a (PMID 35367536)
- Ctnnb1, Hif1a, Mmp12, Mmp13, Mmp14, Mmp2, Mmp8, Mmp9 (PMID 29148169)
- Atp5f1b, mt-Nd1, mt-Nd3, Ndufs4, Tfam, Uqcrc2 (PMID 37179038)
- Slc8a1, Trpm6, Vdr (PMID 35403300)
- Hmox1, Nqo1 (PMID 33952797)
- Nfe2l2, Tnfaip3 (PMID 34476871)
- Slc22a2, Slc31a1 (PMID 31493026)
- Sod1, Sod2 (PMID 21570986)
- Terc, Tert (PMID 24571982)
- Bcl2 (PMID 20883750)
- Bcl2l1 (PMID 26193055)
- Cat (PMID 21763304)
- Ephx2 (PMID 26165641)
- Gclc (PMID 32428544)
- Hat1 (PMID 35279909)
- Lhx1 (PMID 29733421)
- Mir214 (PMID 26768586)
- Pou4f3 (PMID 36341876)
- Raf1 (PMID 26546572)
- Tnf (PMID 21837983)

The compound results in increased phosphorylation of protein:
- Acin1, Adnp2, Akap8, Akr1b1, Arhgef19, Atm, Atr, Bard1, Bbx, Bnip3, Bod1l, Brca1, Cdc25a, Cdc6, Cdk17, Cggbp1, Chd1, Crmp1, Dck, Dek, Dkc1, Dnmt3b, Drosha, Dsn1, Elf2, Ensa, Epb41l5, Esam, Fanci, Fhip1b, Gclc, Gja1, Hadh, Hdac3, Hmga1, Hp1bp3, Huwe1, Impact, Ina, Kat6a, Kdm4b, Kif20b, Klf3, Ldha, Lrp2, Mad2l1, Mapk14, Mapkapk2, Mbd3, Mcm6, Mdc1, Mis18bp1, Mki67, Mrps28, Mybbp1a, Myef2, Myo9a, Nbn, Ncapd2, Nucleolin, Nob1, Nsmce4a, Numa1, Ogfr, Ogt, Pafah1b2, Palb2, Pds5a, Pdzd4, Phf14, Pkp2, Plekha5, Pop1, Ppm1g, Ppp1r13l, Ppp1r2, Ppp1r7, Psma1, Pus1, Pus7, Rack1, Rad50, Rad51c, Ranbp3, Rbbp7, Rbm14, Rfc5, Rhpn2, Rnf2, Rps6ka6, Rsf1, Sall4, Clasrp, Sh2b3, Sh3pxd2a, Shroom3, Slc2a1, Slc2a3, Slc5a5, Smc3, Smg1, Smn1, Smtn, Srrm2, Srsf6, Sugt1, Supv3l1, Taf1c, Tardbp, Tbc1d17, Tcf20, Tdp1, Thumpd1, Timm8a1, Tnk1, Cnot12, Top2b, Trim24, Trim28, Trp53bp1, Ube3a, Ubr7, Uhrf1, Usp37, Wdhd1, Zc3h11a, Zmym4 (PMID 22006019)
- Chek1, Chek2, H2ax (PMID 21285353)
- Chuk, Ikbkb, Nfkbia (PMID 32991863)
- Jun, Trp53 (PMID 21151649)
- Mapk1, Mapk3 (PMID 16386719)
- Trp73, Yap1 (PMID 35219798)
- Akt1 (PMID 32504734)
- Atf2 (PMID 15701814)
- Ctnnb1 (PMID 24560772)
- Eif2a (PMID 21616140)
- Gsk3b (PMID 31220555)
- Jak1 (PMID 38103742)
- Map3k5 (PMID 36178099)
- Mapk8 (PMID 31153982)
- Pten (PMID 33031932)
- Rela (PMID 21737676)
- Shc1 (PMID 20547441)
- Stat1 (PMID 37395757)
- Stat3 (PMID 31306688)
- Trp53 (PMID 20883750)

The compound results in increased expression of protein:
- Actr10, Afm, Ahsg, Akr1c19, Alb, Aldh1a7, Apoa1, Apoc3, C3, C7, Ces1b, Ces1c, Ces2e, Cfd, Cfi, Cp, Cpn2, F12, Fetub, Gc, Gpld1, H2-Q10, Hbb-b2, Ighg1, Ighg2b, Ighm, Igkc, Kng1, Mbl2, Plg, Serpina1b, Serpinf2, Slc4a1, Sprr1a, Trf (PMID 31493026)
- Atm, H2ax, Mre11a, Nbn, Parp1, Rad51, Sirt1 (PMID 26723870)
- Ccl2, Csf2, Csf3, Cxcl1, Cxcl2, Ifng, Il1a (PMID 20844023)
- Abcc2, Abcc4, Gclc, Hmox1, Nqo1 (PMID 20605904)
- Casp1, Il18, Nlrp3, P2rx7, Pycard (PMID 25308879)
- Cst3, Hes1, Lcn2, Mdm2, Notch1 (PMID 32856486)
- Ddc, Htr2a, Maoa, Tph1 (PMID 34560070)
- Il17a, Il1rl1, Il23a, Myd88 (PMID 36178099)
- Abcc1, Ccnd1, Pcna (PMID 25043994)
- Atf4, Ddit3, Nox4 (PMID 21616140)
- Bax, Bcl2l1, Il6 (PMID 19833167)
- Carm1, Faah, Prmt3 (PMID 31256211)
- Eef1a1, Hspe1, Kit (PMID 29733421)
- Mapk8, Nfkb1, Ngfr (PMID 39892498)
- Tnf, Tnfrsf1a, Tnfrsf1b (PMID 15701814)
- Atf6, Hspa5 (PMID 38688426)
- Atg5, Map1lc3b (PMID 31306688)
- Bdkrb1, Bdkrb2 (PMID 31874189)
- Ccnb1, Cdk1 (PMID 9098629)
- Chac1, Eif2ak3 (PMID 38670420)
- Cyp2e1, Rela (PMID 23770416)
- Elf3, Slc31a1 (PMID 38462020)
- Ripk1, Ripk3 (PMID 26546572)
- S100a8, S100a9 (PMID 36100043)
- Acsl4 (PMID 38056807)
- Aifm1 (PMID 15983031)
- Bad (PMID 35304134)
- Bbc3 (PMID 21285353)
- Bcl2 (PMID 25665769)
- Becn1 (PMID 31149761)
- Casp3 (PMID 20510337)
- Ccl5 (PMID 15814532)
- Cdkn1a (PMID 24560772)
- Cdkn2a (PMID 39608515)
- Col3a1 (PMID 38795875)
- Ep300 (PMID 21310163)
- Fas (PMID 21304406)
- Gja1 (PMID 34785303)
- Gpt (PMID 32787450)
- Gsdme (PMID 36341876)
- Gsk3b (PMID 38014886)
- Havcr1 (PMID 21593185)
- Il1b (PMID 20463654)
- Il33 (PMID 21949094)
- LCN1 (PMID 35279909)
- Miox (PMID 37863467)
- Mki67 (PMID 20702592)
- Mlkl (PMID 32888910)
- Mpo (PMID 31153982)
- Nfe2l2 (PMID 26193055)
- Nlrx1 (PMID 29454061)
- Nos2 (PMID 18956176)
- Plk2 (PMID 35842499)
- Ptgs2 (PMID 20942565)
- Rnd3 (PMID 15340047)
- Shc1 (PMID 26768586)
- Sqstm1 (PMID 32738330)
- Tlr4 (PMID 21148032)
- Trp53 (PMID 18558085)

The compound results in decreased expression of protein:
- Anxa2, Fkbp4, Hnrnpa2b1, Lgals1, Nit2, Oat, Pabpc1, Ppid, Prdx1, Psma1 (PMID 29733421)
- Ctnnb1, Smad2, Smad3, Vim (PMID 23628706)
- S100a9, Sik3, Slc22a7, Slc35a3 (PMID 31493026)
- Gpx4, Ncoa4, Slc7a11 (PMID 34302894)
- Nrf1, Prkaa1, Tfam (PMID 37179038)
- Bcl2, Trp53 (PMID 20566416)
- Cat, Sod2 (PMID 36372261)
- Cdh5, Tjp1 (PMID 38490643)
- Nos3, Vegfa (PMID 39892498)
- Atp2a2 (PMID 38688426)
- Bcl2l1 (PMID 26193055)
- Becn1 (PMID 34423507)
- Bmi1 (PMID 39608515)
- Cnr1 (PMID 31256211)
- Ephx2 (PMID 26165641)
- Gja1 (PMID 24449132)
- Hat1 (PMID 35279909)
- Il10 (PMID 36178099)
- Nfe2l2 (PMID 33952797)
- Nqo1 (PMID 31153982)
- Park7 (PMID 36965608)
- Pou4f3 (PMID 36341876)
- Ppara (PMID 35367536)
- Ppargc1a (PMID 32567747)
- Prox1 (PMID 34658261)
- Rela (PMID 29148169)
- Slc22a2 (PMID 25043994)
- Sqstm1 (PMID 31220555)
- Stat3 (PMID 37395757)

The compound results in decreased phosphorylation of protein:
- Acaca, Acin1, Aebp2, Aff1, Arhgap11a, Asxl2, Atad2, Bin2, Brd8, Eif4ebp2, Esrrb, Gapvd1, Golga4, Kcne4, Kdm1a, Map4, Map7d1, Nacc1, Nbr1, Nfatc4, Nynrin, Parg, Pcm1, Pds5b, Prrc2c, Ptbp3, Rad51ap1, Rbm33, Slc1a4, Slc7a1, Sptbn1, Syt13, Tab1, Tesmin, Trappc9, Triobp, Utf1, Ythdf2 (PMID 22006019)
- Mapk3, Myc (PMID 36178099)
- Akt1 (PMID 21074548)
- Foxo3 (PMID 24823295)
- Ptpn11 (PMID 25277379)
- Rps6kb1 (PMID 29476062)
- Stat3 (PMID 37395757)
- Stat6 (PMID 21765211)

The compound affects the expression of mRNA:
- Ackr3, Aldoa, Cav1, Cebpd, Cxcl2, Dap, Dkk3, H1f2, Igfbp7, Lmna, MT1E, S100a4, Serpine1, Spp1, Timp3 (PMID 21151649)
- Mir140, Mir210, Mir223, Mir672, Mir700 (PMID 28119452)
- Atp9a, Cenpv, Ier2, S100a6 (PMID 24280081)

The compound results in increased activity of protein:
- Casp1, Casp8, Casp9 (PMID 21526214)
- Casp2, Casp3 (PMID 15983031)
- Mapk1, Mapk3 (PMID 21633170)
- Bax (PMID 21160028)
- Cyp2e1 (PMID 40323313)
- Gpt (PMID 28606469)
- Mpo (PMID 26546572)
- Naglu (PMID 31874189)
- Parp1 (PMID 25806124)
- Rela (PMID 20605904)
- Rhoa (PMID 25277379)

The compound results in increased expression of:
- Fbxo32, Trim63 (PMID 32738330)
- Pmaip1, Trp73 (PMID 22002055)
- Ptgs2, Tnf (PMID 23770416)
- Fas (PMID 16166447)
- Flt1 (PMID 21975929)
- Gdnf (PMID 24704392)
- Nos2 (PMID 21763304)
- Trp53 (PMID 21552291)

The compound affects the localization of protein:
- Aifm1 (PMID 15983031)
- Atp7b (PMID 20433422)
- Bax (PMID 21593185)
- Cycs (PMID 26193055)
- Foxo3 (PMID 33031932)
- Rela (PMID 21526214)
- Tbpl1 (PMID 17085973)
- Tpp2 (PMID 20643100)
- Trp53 (PMID 24560772)

The compound results in increased cleavage of protein:
- Casp12 (PMID 16357177)
- Casp3 (PMID 20883750)
- Casp7 (PMID 36372261)
- Casp8 (PMID 29191451)
- Casp9 (PMID 21616140)
- Nid1 (PMID 25957482)
- Parp1 (PMID 23628706)
- Prkcd (PMID 21633170)

The compound results in decreased activity of protein:
- Ache (PMID 20932872)
- Cat (PMID 18956176)
- Gsr (PMID 22987311)
- Sod1 (PMID 37179038)

The compound results in increased expression of protein modified form:
- Casp3 (PMID 20702592)
- Casp9 (PMID 35367536)
- H2ax (PMID 26739623)
- Map1lc3b (PMID 29476062)

The compound results in decreased expression of:
- Atp7a, Atp7b (PMID 38462020)
- Bcl2l1 (PMID 21593185)

The compound affects the expression of protein:
- Calb1 (PMID 35403300)
- Fos (PMID 37769865)

The compound results in decreased localization of protein:
- Ctnnb1, Tjp1 (PMID 21745194)

The compound results in increased secretion of protein:
- Il6, Tnf (PMID 37395757)

The compound affects the activity of:
- Havcr1 (PMID 21835770)

The compound results in increased activity of mRNA:
- Havcr1 (PMID 20702592)

The compound results in increased degradation of protein:
- Nfkbia (PMID 21526214)

The compound results in increased localization of protein:
- Prkcd (PMID 21633170)

The compound results in decreased expression of protein modified form:
- Ptk2 (PMID 23628706)

The compound affects the localization of protein modified form:
- Trp53 (PMID 26193055)

The compound results in increased acetylation of protein:
- Trp53 (PMID 21593185)

The compound results in decreased expression of alternative form:
- Trp73 (PMID 22002055)

Interactions in context:
- ABCB1 protein inhibits the reaction [the compound results in decreased expression of BCL2 protein] (PMID 22269388)
- ABCB1 protein inhibits the reaction [the compound results in increased activity of and results in increased cleavage of CASP3 protein] (PMID 22269388)
- ABCB1 protein inhibits the reaction [the compound results in increased activity of CASP9 protein] (PMID 22269388)
- ABCB1 protein promotes the reaction [the compound results in increased expression of TRP53 protein] (PMID 22269388)
- ABCB1 protein results in decreased susceptibility to the compound (PMID 22269388)
- Chlorogenic Acid inhibits the reaction [the compound results in increased expression of ABCC1 protein] (PMID 25043994)
- ABCC2 gene mutant form results in increased susceptibility to the compound (PMID 24641901)
- Chlorogenic Acid inhibits the reaction [the compound results in increased expression of ABCC2 protein] (PMID 25043994)
- [Luteolin co-treated with the compound] results in increased expression of ABCC2 protein (PMID 23770416)
- Luteolin inhibits the reaction [the compound results in increased expression of ABCC2 protein] (PMID 23770416)
- NFE2L2 protein promotes the reaction [the compound results in increased expression of ABCC2 mRNA] (PMID 20605904)
- NFE2L2 protein promotes the reaction [the compound results in increased expression of ABCC2 protein] (PMID 20605904)
- Luteolin inhibits the reaction [the compound results in increased expression of ABCC4 protein] (PMID 23770416)
- NFE2L2 protein promotes the reaction [the compound results in increased expression of ABCC4 mRNA] (PMID 20605904)
- NFE2L2 protein promotes the reaction [the compound results in increased expression of ABCC4 protein] (PMID 20605904)
- Melatonin inhibits the reaction [the compound results in decreased expression of ACADM mRNA] (PMID 35367536)
- Melatonin inhibits the reaction [the compound results in decreased expression of ACAT1 mRNA] (PMID 35367536)
- Ergothioneine inhibits the reaction [the compound results in decreased activity of ACHE protein] (PMID 20932872)
- Deferoxamine inhibits the reaction [the compound results in increased expression of ACSL4 protein] (PMID 38056807)
- ferrostatin-1 inhibits the reaction [the compound results in increased expression of ACSL4 protein] (PMID 38056807)
- leonurine inhibits the reaction [the compound results in increased expression of ACSL4 protein] (PMID 38670420)
- Rosiglitazone inhibits the reaction [the compound results in increased expression of ACSL4 protein] (PMID 38056807)
- Melatonin inhibits the reaction [the compound results in decreased expression of ACSM2 mRNA] (PMID 35367536)
- Melatonin inhibits the reaction [the compound results in decreased expression of ACSM3 mRNA] (PMID 35367536)
- [the compound co-treated with RELB mutant form co-treated with TNF protein] results in decreased expression of ADH7 mRNA (PMID 23625948)
- benzoylcarbonyl-valyl-aspartyl-valyl-alanyl-aspartyl-fluoromethyl ketone inhibits the reaction [the compound affects the localization of AIFM1 protein] (PMID 15983031)
- erdosteine inhibits the reaction [the compound affects the localization of AIFM1 protein] (PMID 26193055)
- pifithrin inhibits the reaction [the compound affects the localization of AIFM1 protein] (PMID 15983031)
- Quercetin inhibits the reaction [the compound affects the localization of AIFM1 protein] (PMID 38490643)
- Rosmarinic Acid inhibits the reaction [the compound affects the localization of AIFM1 protein] (PMID 21526214)
- [the compound co-treated with RELB mutant form co-treated with TNF protein] results in decreased expression of AK3 mRNA (PMID 23625948)
- [3-(4-dimethylamino-naphthalen-1-ylmethylene)-1,3-dihydro-indol-2-one co-treated with the compound] results in increased phosphorylation of AKT1 protein (PMID 34658261)
- aucubin inhibits the reaction [the compound results in increased phosphorylation of AKT1 protein] (PMID 32504734)
- Rutin inhibits the reaction [the compound results in decreased phosphorylation of AKT1 protein] (PMID 35304134)
- [Etoposide co-treated with the compound co-treated with Bleomycin] results in decreased expression of ALDOC protein (PMID 29733421)
- [the compound co-treated with Lutein] results in decreased expression of ALS2 mRNA (PMID 24865317)
- [the compound co-treated with Lutein] results in increased expression of ALS2 mRNA (PMID 24865317)
- [the compound co-treated with RELB mutant form] results in decreased expression of ANGPTL4 mRNA (PMID 23625948)
- [the compound co-treated with RELB mutant form co-treated with TNF protein] results in decreased expression of ANK3 mRNA (PMID 23625948)
- [Etoposide co-treated with the compound co-treated with Bleomycin] results in decreased expression of ANXA7 protein (PMID 29733421)
- [the compound co-treated with Lutein] results in increased expression of APC mRNA (PMID 24865317)
- [methoxyamine results in decreased activity of APEX1 protein] which results in decreased susceptibility to the compound (PMID 21357694)
- [the compound co-treated with RELB mutant form] results in decreased expression of APOBEC1 mRNA (PMID 23625948)
- [the compound co-treated with Lutein] results in decreased expression of AQR mRNA (PMID 24865317)
- [the compound co-treated with RELB mutant form] results in increased expression of ARAP2 mRNA (PMID 23625948)
- [the compound co-treated with RELB mutant form co-treated with TNF protein] results in increased expression of ARHGEF3 mRNA (PMID 23625948)
- ARIH1 mutant form results in increased susceptibility to the compound (PMID 25624349)
- ART1 protein inhibits the reaction [the compound results in increased cleavage of PARP1 protein] (PMID 24676941)
- [the compound co-treated with RELB mutant form co-treated with TNF protein] results in decreased expression of ASPG mRNA (PMID 23625948)
- ferrostatin-1 inhibits the reaction [the compound results in increased expression of ATF4 protein] (PMID 38670420)
- leonurine inhibits the reaction [the compound results in increased expression of ATF4 protein] (PMID 38670420)
- salubrinal promotes the reaction [the compound results in increased expression of ATF4 protein] (PMID 21616140)
- ATP2A2 protein inhibits the reaction [the compound results in increased expression of ATF6 protein] (PMID 38688426)
- Oleanolic Acid inhibits the reaction [the compound results in increased expression of ATG5 protein] (PMID 31306688)
- ATG7 gene mutant form inhibits the reaction [the compound results in increased expression of MAP1LC3B protein modified form] (PMID 29476062)
- ATG7 gene mutant form inhibits the reaction [trichostatin A inhibits the reaction [the compound results in increased activity of CASP3 protein]] (PMID 29476062)
- ATG7 gene mutant form inhibits the reaction [trichostatin A inhibits the reaction [the compound results in increased expression of CASP3 protein modified form]] (PMID 29476062)
- ATG7 gene mutant form inhibits the reaction [trichostatin A promotes the reaction [the compound results in increased expression of MAP1LC3B protein modified form]] (PMID 29476062)
- ATG7 gene mutant form promotes the reaction [the compound results in increased activity of CASP protein] (PMID 29476062)
- ATG7 gene mutant form promotes the reaction [the compound results in increased expression of CASP protein modified form] (PMID 29476062)
- ATG7 gene mutant form results in increased susceptibility to the compound (PMID 29476062)
- [2-morpholin-4-yl-6-thianthren-1-yl-pyran-4-one results in decreased activity of ATM protein] inhibits the reaction [the compound results in increased phosphorylation of TRIM28 protein] (PMID 22003191)
- [2-morpholin-4-yl-6-thianthren-1-yl-pyran-4-one results in decreased activity of ATM protein] inhibits the reaction [the compound results in increased phosphorylation of TRP53 protein] (PMID 22003191)
- NQO1 gene mutant form inhibits the reaction [the compound results in increased expression of ATM protein] (PMID 26723870)
- ATOX1 protein affects the reaction [the compound results in increased expression of SLC31A2 mRNA] (PMID 20194531)
- ATOX1 protein affects the reaction [the compound results in increased expression of SLC31A2 protein] (PMID 20194531)
- ATP2A2 protein inhibits the reaction [the compound results in increased cleavage of CASP3 protein] (PMID 38688426)
- ATP2A2 protein inhibits the reaction [the compound results in increased expression of BAX protein] (PMID 38688426)
- ATP2A2 protein inhibits the reaction [the compound results in increased expression of DDIT3 protein] (PMID 38688426)
- ATP2A2 protein inhibits the reaction [the compound results in increased expression of TRP53 protein] (PMID 38688426)
- [Etoposide co-treated with the compound co-treated with Bleomycin] results in increased expression of ATP5ME protein (PMID 29733421)
- [Etoposide co-treated with the compound co-treated with Bleomycin] results in decreased expression of ATP6V1A protein (PMID 29733421)
- ATP7A protein results in decreased susceptibility to the compound (PMID 16170571)
- ATP7B protein results in decreased susceptibility to the compound (PMID 16170571, 20433422)
- [the compound co-treated with Lutein] results in decreased expression of ATR mRNA (PMID 24865317)
- [schizandrin B results in decreased activity of ATR protein] inhibits the reaction [the compound results in increased expression of BSCL2 mRNA] (PMID 22003191)
- [schizandrin B results in decreased activity of ATR protein] inhibits the reaction [the compound results in increased phosphorylation of CHEK1 protein] (PMID 22003191)
- [schizandrin B results in decreased activity of ATR protein] inhibits the reaction [the compound results in increased phosphorylation of TRP53 protein] (PMID 22003191)
- Rutin inhibits the reaction [the compound results in increased expression of BAD protein] (PMID 35304134)
- [BAX co-treated with BAK1] results in increased susceptibility to the compound (PMID 21172426)
- [SLC39A8 protein results in increased susceptibility to the compound] which results in increased expression of BAK1 protein (PMID 30342059)
- 1,3-dimethylthiourea inhibits the reaction [the compound results in increased expression of BAX mRNA] (PMID 23384965)
- 6-chloro-2,3,4,9-tetrahydro-1H-carbazole-1-carboxamide inhibits the reaction [Resveratrol inhibits the reaction [the compound affects the localization of BAX protein]] (PMID 21593185)
- Acetylcysteine inhibits the reaction [the compound results in increased expression of BAX protein] (PMID 21616140)
- Acetylcysteine inhibits the reaction [salubrinal promotes the reaction [the compound results in increased expression of BAX protein]] (PMID 21616140)
- ambrisentan inhibits the reaction [the compound results in increased expression of BAX protein] (PMID 39892498)
- anemoside B4 inhibits the reaction [the compound results in increased expression of BAX protein] (PMID 32991863)
- Aspirin inhibits the reaction [the compound results in increased expression of BAX protein] (PMID 37179038)
- Carvedilol inhibits the reaction [the compound results in increased expression of BAX protein] (PMID 24012798)
- Chlorogenic Acid inhibits the reaction [the compound results in increased expression of BAX protein] (PMID 25043994)
- the compound promotes the reaction [TRP53 protein results in increased expression of BAX] (PMID 21552291)
- Curcumin inhibits the reaction [the compound results in increased expression of BAX protein] (PMID 36178099)
- erdosteine inhibits the reaction [the compound results in increased expression of BAX protein] (PMID 26193055)
- ferrostatin-1 inhibits the reaction [the compound results in increased expression of BAX protein] (PMID 38056807)
- hesperetin promotes the reaction [the compound results in increased expression of BAX protein] (PMID 31153982)
- IL6 gene mutant form affects the reaction [the compound results in increased expression of BAX mRNA] (PMID 19833167)
- IL6 gene mutant form promotes the reaction [the compound results in increased expression of BAX protein] (PMID 19833167)
- Inositol inhibits the reaction [the compound results in increased expression of BAX protein] (PMID 37863467)
- Lithium Chloride inhibits the reaction [the compound results in increased expression of BAX protein] (PMID 31220555)
- Luteolin inhibits the reaction [the compound results in increased expression of BAX protein] (PMID 38103742)
- madecassoside inhibits the reaction [the compound results in increased expression of BAX mRNA] (PMID 37087747)
- madecassoside inhibits the reaction [the compound results in increased expression of BAX protein] (PMID 37087747)
- Melatonin inhibits the reaction [the compound results in increased expression of BAX protein] (PMID 35367536)
- MFN1 protein inhibits the reaction [the compound results in increased activity of BAX protein] (PMID 21160028)
- MFN2 protein inhibits the reaction [the compound results in increased activity of BAX protein] (PMID 21160028)
- nutlin 3 inhibits the reaction [the compound results in increased expression of BAX protein] (PMID 32856486)
- PARK7 protein affects the reaction [the compound results in increased expression of BAX protein] (PMID 36965608)
- Quercetin inhibits the reaction [the compound results in increased expression of BAX protein] (PMID 38490643)
- Resveratrol inhibits the reaction [the compound affects the localization of BAX protein] (PMID 21593185)
- rosamultin inhibits the reaction [the compound results in increased expression of BAX protein] (PMID 34533242)
- Rosiglitazone inhibits the reaction [the compound results in increased expression of BAX protein] (PMID 38056807)
- Rosmarinic Acid inhibits the reaction [the compound results in increased expression of BAX protein] (PMID 21526214)

Compound: Cisplatin (MeSH D002945)
